Organism: Methanothermobacter marburgensis (strain ATCC BAA-927 / DSM 2133 / JCM 14651 / NBRC 100331 / OCM 82 / Marburg) (Methanobacterium thermoautotrophicum)

Member: Cobalt transport protein CbiN, gene cbiN (MTBMA_c05810), UniProt Q50799
  Location: Cell membrane; Multi-pass membrane protein
  Function: Part of the energy-coupling factor (ECF) transporter complex CbiMNOQ involved in cobalt import.
  Evidence for the pathway: by sequence model

Pathway: adenosylcobalamin biosynthesis (cofactor biosynthesis) in Methanothermobacter marburgensis (strain ATCC BAA-927 / DSM 2133 / JCM 14651 / NBRC 100331 / OCM 82 / Marburg) (Methanobacterium thermoautotrophicum).
